Organism: Bos taurus
Type: enzyme
General function: Inorganic ion transport and metabolism

Associated metabolites:
NADPH; FAD

Protein: Flavin-containing monooxygenase 3 (gene FMO3, UniProt Q8HYK1, BMDBP00880)